Targeting TSH and IGF-1 Receptors to Treat Thyroid Eye Disease
Targeting TSH and IGF-1 Receptors to Treat Thyroid Eye Disease. Susanne Neumann, et al. Eur Thyroid J. 2020 Dec;9(Suppl 1):59-65. PMC7802449, F4

Model of inhibition of TSHR/IGF-1R crosstalk by targeting TSHR and/or IGF-1R. Activation of the TSHR by GO-Igs stimulates two signal transduction pathways − one that is independent of IGF-1R (dark gray arrow) and another that is dependent on IGF-1R, which is the crosstalk pathway (light gray arrows). The activated TSHR engages the IGF-1R in a signalosome that is scaffolded by β-arrestin 1 (β-ARR), and this crosstalk induces the synergistic increase in HA secretion. As TSHR and IGF-1R signal in concert in the pathogenesis of TED, therapeutic interventions that target both receptors may be desirable. In contrast to antigen-specific immunotherapies which use peptides of sequences in the extracellular domain of the TSHR, inhibitory TSHR antibodies (Abs) and small molecule TSHR antagonists directly target the TSHR and inhibit signaling. TSHR-blocking antibodies inhibit TSHR activation by binding to the extracelluar domain (ECD) of the TSHR thereby inhibiting GO-Igs from binding. Drug-like, small molecule TSHR antagonists bind to allosteric sites in the transmembrane domain (TMD) of TSHR and inhibit activation by hindering signal transduction through the TSHR from the extracellular to the intracellular domain which subsequently inhibits interaction of the receptor with G proteins and other intracellular signaling molecules. IGF-1R-inhibiting antibodies, like 1H7 and teprotumumab, bind to IGF-1R and inhibit IGF-1R crosstalk with TSHR. It is conceivable that a combination therapy with TSHR and IGF-1R antagonists may have therapeutic benefits as it could minimize drug side effects due to dose reduction and may compensate for any loss of anti-IGF-1R efficacy.

Candidate Homo sapiens genes, from OCR of the figure and alias matching: TSHR, ECD, IGF1R
